SynGO synapse annotation of Rheb
GO-CAM causal activity model. Organism: Mus musculus.
Rationale: The protein co-purifies with post-synaptic densities in a purification scheme starting from juvenile mouse hippocampus, and is identified by mass spectrometry. - The protein is listed in Sup.Table S12 tab "other fractions". 19/09/2018 Pim - Protein mentioned on row 2516 of Suppl.Table.12. Experimental description: "juvenile mouse hippocampus"

Annotated activities:
1. activity of Rheb [PMID 25211037]
   occurs in: synapse (part of hippocampal formation) [PMID 25211037]

Gene products: Rheb